Pyridoxine 5'-phosphate biosynthesis in Rhodococcus opacus (strain B4)

Class: Cofactor biosynthesis

Sub-pathway: pyridoxine 5'-phosphate from D-erythrose 4-phosphate
Step 3 of 5: Phosphoserine aminotransferase, gene serC (ROP_50530), UniProt C1ATN6, EC 2.6.1.52
  O-phospho-L-serine + 2-oxoglutarate = 3-phosphooxypyruvate + L-glutamate [RHEA:14329]
  4-(phosphooxy)-L-threonine + 2-oxoglutarate = (R)-3-hydroxy-2-oxo-4-phosphooxybutanoate + L-glutamate [RHEA:16573]
  Cofactors: pyridoxal 5'-phosphate
  Location: Cytoplasm
  Evidence for the pathway: by sequence model
